Target: hsa-miR-190a-3p
Organism: Homo sapiens
Identifier: MIMAT0026482

Regulation collected from pathway and interaction resources:
1. AR (Androgen receptor) represses transcription of hsa-miR-190a-3p [TransmiR; PMID 26314494]